Protein: STAT6 (signal transducer and activator of transcription 6)
Species: Homo sapiens
Database: PhosphoSitePlus regulatory sites
Protein type: DNA-binding; Transcription factor
UniProt: P42226

Modified sites with a known effect (5):
- K284 acetylation: KQPPQVLkTQTKFQA | function: molecular association, regulation; intracellular localization | process: transcription, inhibited | protein binding: MLLT3 (induced) | note: attenuates the expression of genes involved in both purine metabolism and metastasis | PMID 37308587
- K383 acetylation: TESVTEEkCAVLFSA | function: acetylation; activity, inhibited | process: transcription, altered | note: TRIM24 regulated STAT6-induced GATA3 expression through regulating the acetylation of STAT6 | PMID 37827979
- S407 phosphorylation: PIQLQALsLPLVVIV | domain STAT_bind | function: molecular association, regulation; intracellular localization; phosphorylation | process: transcription, induced; signaling pathway regulation | protein binding: STAT6 (induced) | note: induces phosphorylation of Y641 and regulates cytokine signaling | PMID 22000020
- Y641 phosphorylation: MGKDGRGyVPATIKM | function: molecular association, regulation; intracellular localization | process: carcinogenesis, induced; cell differentiation, induced; transcription, induced; signaling pathway regulation | protein binding: STAT6 (induced) | other binding: DNA (induced) | note: induce HSD3B1 transcription | PMID 22000020; 32015091; 34521750
- S707 phosphorylation: IPPYQGLsPEESVNV | domain STAT6_C | function: molecular association, regulation | process: transcription, inhibited | other binding: DNA (effect not reported) | note: suppresses transcriptional activity of STAT6 | PMID 21123173
